Regulation of YWHAG, YWHAB, and PCNA by hsa-miR-185-5p in a cell cycle pathway
MicroRNA Expression Profiling Altered by Variant Dosage of Radiation Exposure. Kuei-Fang Lee, et al. Biomed Res Int. 2014;2014:456323. PMC4182081, F2

Automatic matches of the figure's words to Homo sapiens gene names (unchecked): SMAD2, MALL, CDC25A, ORC1
Automatic matches of the figure's words to Mus musculus gene names (unchecked): pl, Smad2, Mp, Mall, Mal1, Cdc25a, Orc1
